Activation of the ribosome quality control by HEL2 in response to ribosome collisions, leading to ubiquitination of RPS20/us10 and ribosome dissociation by the RQT complex, composed of CUE3, RQT4 and SLH1 (S.cerevisiae)
GO-CAM causal activity model. Organism: Saccharomyces cerevisiae S288C.
Gene products: CUE3, HEL2, RPS20, RQT4, SLH1

Activities:
1. stalled ribosome sensor activity, enabled by HEL2 [direct assay: PMID 32615089]
   occurs in: cytosolic ribosome [PMID 32615089]
   part of: rescue of stalled cytosolic ribosome [PMID 32615089]
   directly positively regulates (+) step 2 (HEL2 ubiquitin protein ligase activity) [direct assay: PMID 32615089]

2. ubiquitin protein ligase activity, enabled by HEL2 [direct assay: PMID 28757607, PMID 30609991]
   occurs in: cytosolic ribosome [PMID 28757607]
   output: RPS20 [PMID 28757607, PMID 30609991]
   part of: protein K63-linked ubiquitination (part of rescue of stalled cytosolic ribosome) [PMID 28757607]
   provides input for step 4 (CUE3 K63-linked polyubiquitin modification-dependent protein binding) [direct assay: PMID 28757607, PMID 30609991]; step 3 (RQT4 K63-linked polyubiquitin modification-dependent protein binding) [direct assay: PMID 28757607, PMID 30609991]

3. K63-linked polyubiquitin modification-dependent protein binding, enabled by RQT4 [direct assay: PMID 36627279]
   input: RPS20 [PMID 36627279]
   occurs in: cytosolic ribosome [PMID 36627279]
   part of: rescue of stalled cytosolic ribosome [PMID 36627279]
   directly positively regulates (+) step 5 (SLH1 ATP hydrolysis activity) [direct assay: PMID 36627279]

4. K63-linked polyubiquitin modification-dependent protein binding, enabled by CUE3 [direct assay: PMID 36627279]
   input: RPS20 [PMID 36627279]
   occurs in: cytosolic ribosome [PMID 36627279]
   part of: rescue of stalled cytosolic ribosome [PMID 36627279]
   directly positively regulates (+) step 5 (SLH1 ATP hydrolysis activity) [direct assay: PMID 36627279]

5. ATP hydrolysis activity, enabled by SLH1 [direct assay: PMID 30893611]
   occurs in: cytosolic ribosome [PMID 30893611]
   part of: ribosome disassembly (part of rescue of stalled cytosolic ribosome) [PMID 30893611]